ADRA1B-DRD4 complex
Homo sapiens, CORUM

The role of the pineal gland is to translate the rhythmic cycles of night and day encoded by the retina into hormonal signals that are transmitted to the rest of the neuronal system in the form of serotonin and melatonin synthesis and release. The study shows that the production of both melatonin and serotonin by the pineal gland is regulated by a circadian-related heteromerization of adrenergic and dopamine D4 receptors. Through alpha1B-D4 and beta1-D4 receptor heteromers dopamine inhibits adrenergic receptor signaling and blocks the synthesis of melatonin induced by adrenergic receptor ligands. This inhibition was not observed at hours of the day when D4 was not expressed. The heteromerization between adrenergic and dopamine D4 receptors provides a feedback mechanism for the neuronal hormone system in the form of dopamine to control circadian inputs (PMID: 22723743).

Functions: serotonin secretion; G protein-coupled receptor signaling pathway; G protein-coupled dopamine receptor signaling pathway; melatonin biosynthetic process; serotonin biosynthetic process; regulation of circadian rhythm; adrenergic receptor signaling pathway
Cell line: HEK-293T cells
Purification: bioluminescence resonance energy transfer; coimmunoprecipitation
Reference: PMID 22723743

Subunits (2):
- DRD4 (dopamine receptor D4): D(4) dopamine receptor
- ADRA1B (adrenoceptor alpha 1B): Alpha-1B adrenergic receptor
